One subsystem of OptFlux repository model iLB1027, a genome-scale metabolic model of an organism that the file does not name: 3 reactions and 2 genes.
The model file names no subsystems; reactions are grouped by the subsystem or pathway that their identifiers have in BiGG, VMH, KEGG or MetaCyc, so a group may be only a fragment of its pathway.

1. Citrate hydro-lyase (cis-aconitate-forming)
   H2O + cis-Aconitate <-> Citrate  (mitochondrion)
   Genes: G_303669

2. Isocitrate hydro-lyase (cis-aconitate-forming)
   H2O + cis-Aconitate <-> Isocitrate  (mitochondrion)
   Genes: G_303669

3. Malate:NADP oxidoreductase (decarboxylating)
   L-Malate + NADP+ <-> CO2 + Pyruvate + NADPH  (peroxisome)
   Genes: G_308042

Genes: G_303669, G_308042

Subsystem: TCA cycle